The Pore-forming Stonustoxin (Stonustoxin) Family (TC 1.C.125)

Transporter Classification Database family. Class 1: Channels/Pores; subclass 1.C: Pore-Forming Toxins (Proteins and Peptides).

The Pore-forming Stonustoxin (Stonustoxin) Family Stonustoxin is lethal towards mice and induces hemolytic activities due to its ability to form pores in the cell membrane (Poh et al. 1991; Chen et al. 1997). It elicits potent hypotension which is endothelium-dependent and appears to be mediated via the nitric oxide pathway. I activates potassium channels, displays edema-inducing activities, increases vascular permeability and induces endothelium-dependent vasorelaxation of isolated rat aorta while inducing platelet aggregation. It is myotoxic and interferes irreversibly with neuromuscular function (Low et al. 1994). It is derived from the venom of the Scorpaena plumieri fish which have been analyzed by proteomic approaches (Borges et al. 2018).